BLX 1002
Mus musculus, Comparative Toxicogenomics Database, MeSH C542815

Interactions in context:
- 2-(4-morpholinyl)-8-phenyl-4H-1-benzopyran-4-one inhibits the reaction [BLX 1002 promotes the reaction [Glucose results in increased secretion of INS1 protein]] (PMID 19052259)
- BLX 1002 promotes the reaction [Glucose results in increased secretion of INS1 protein] (PMID 19052259)
- Wortmannin inhibits the reaction [BLX 1002 promotes the reaction [Glucose results in increased secretion of INS1 protein]] (PMID 19052259)
- BLX 1002 results in increased phosphorylation of and results in increased activity of PRKAA1 protein (PMID 19052259)
- BLX 1002 results in increased phosphorylation of and results in increased activity of PRKAA2 protein (PMID 19052259)
